MNXR201292: reaction in the MetaNetX namespace

Reaction: IMP (MNXM1101868) + uridine (MNXM1103104) = inosine (MNXM1103335) + UMP (MNXM1104823)
Mass and charge balanced.
Compounds:
- IMP (MNXM1101868; chebi:58053), C10H11N4O8P, charge -2, SMILES O=C1NC=NC2=C1N=CN2[C@@H]1O[C@H](COP(=O)([O-])[O-])[C@@H](O)[C@H]1O
- uridine (MNXM1103104; chebi:16704), C9H12N2O6, charge 0, SMILES O=C1C=CN([C@@H]2O[C@H](CO)[C@@H](O)[C@H]2O)C(=O)N1
- inosine (MNXM1103335; chebi:17596), C10H12N4O5, charge 0, SMILES OC[C@H]1O[C@@H](N2C=NC3=C2N=CN=C3O)[C@H](O)[C@@H]1O
- UMP (MNXM1104823; chebi:57865), C9H11N2O9P, charge -2, SMILES O=C1C=CN([C@@H]2O[C@H](COP(=O)([O-])[O-])[C@@H](O)[C@H]2O)C(=O)N1

The same reaction in each source database:
- Rhea 69588: inosine + UMP = uridine + IMP
